Arhgap31 (MGI:MGI:1333857)
GO-CAM causal activity model. Organism: Mus musculus.

Annotated activities:
- Arhgap31 has GTPase activator activity [PMID 11744688]
- Arhgap31 has SH3 domain binding [PMID 11744688]
- Arhgap31 acts causally upstream of or within small GTPase-mediated signal transduction [PMID 11744688]
- Arhgap31 has protein binding; input Rac3 [PMID 16525025]
- Arhgap31 has protein binding; input Itsn1 [PMID 11744688]
Other statements:
- Arhgap31 (located in lamellipodium) [PMID 11744688]